dihydroserpentine (cpd38212) in ModelSEED biochemistry

formula C21H23N2O3, charge 1; SMILES COC(=O)C1=CO[C@@H](C)[C@H]2C[N+]3=CCc4c([nH]c5ccccc45)[C@@H]3C[C@H]12; InChIKey PFIUINHQUIEFCH-XJTZBENFSA-N

ChEBI 142535

Formed in:
- O2 + Ajmalicine + reduced [NADPH--hemoprotein reductase] <=> 2 H2O + H+ + dihydroserpentine + oxidized [NADPH--hemoprotein reductase] (rxn54426)
Consumed in:
- Sulfur-Acceptors + dihydroserpentine <=> 3 H+ + Serpentine + Donor-H2 (rxn54427)